multi-eIF complex
Organism: Saccharomyces cerevisiae S288C
Source: CYC2008 curated catalogue

Subunits:
GCD11
NIP1
PRT1
SUI1
SUI2
SUI3
TIF34
TIF5

Method: Affinity Capture-Western
References: PMID 11018020